# ICD-10 International Classification of Diseases (part 12 of 14)
KEGG BRITE hierarchy br08410

20. External causes of morbidity and mortality (V01-Y98)
    V45.7  Car occupant injured in collision with railway train or railway vehicle: Person on outside of vehicle injured in traffic accident
    V45.9  Car occupant injured in collision with railway train or railway vehicle: Unspecified car occupant injured in traffic accident
  V46  Car occupant injured in collision with other nonmotor vehicle
    V46.0  Car occupant injured in collision with other nonmotor vehicle: Driver injured in nontraffic accident
    V46.1  Car occupant injured in collision with other nonmotor vehicle: Passenger injured in nontraffic accident
    V46.2  Car occupant injured in collision with other nonmotor vehicle: Person on outside of vehicle injured in nontraffic accident
    V46.3  Car occupant injured in collision with other nonmotor vehicle: Unspecified car occupant injured in nontraffic accident
    V46.4  Car occupant injured in collision with other nonmotor vehicle: Person injured while boarding or alighting
    V46.5  Car occupant injured in collision with other nonmotor vehicle: Driver injured in traffic accident
    V46.6  Car occupant injured in collision with other nonmotor vehicle: Passenger injured in traffic accident
    V46.7  Car occupant injured in collision with other nonmotor vehicle: Person on outside of vehicle injured in traffic accident
    V46.9  Car occupant injured in collision with other nonmotor vehicle: Unspecified car occupant injured in traffic accident
  V47  Car occupant injured in collision with fixed or stationary object
    V47.0  Car occupant injured in collision with fixed or stationary object: Driver injured in nontraffic accident
    V47.1  Car occupant injured in collision with fixed or stationary object: Passenger injured in nontraffic accident
    V47.2  Car occupant injured in collision with fixed or stationary object: Person on outside of vehicle injured in nontraffic accident
    V47.3  Car occupant injured in collision with fixed or stationary object: Unspecified car occupant injured in nontraffic accident
    V47.4  Car occupant injured in collision with fixed or stationary object: Person injured while boarding or alighting
    V47.5  Car occupant injured in collision with fixed or stationary object: Driver injured in traffic accident
    V47.6  Car occupant injured in collision with fixed or stationary object: Passenger injured in traffic accident
    V47.7  Car occupant injured in collision with fixed or stationary object: Person on outside of vehicle injured in traffic accident
    V47.9  Car occupant injured in collision with fixed or stationary object: Unspecified car occupant injured in traffic accident
  V48  Car occupant injured in noncollision transport accident
    V48.0  Car occupant injured in noncollision transport accident: Driver injured in nontraffic accident
    V48.1  Car occupant injured in noncollision transport accident: Passenger injured in nontraffic accident
    V48.2  Car occupant injured in noncollision transport accident: Person on outside of vehicle injured in nontraffic accident
    V48.3  Car occupant injured in noncollision transport accident: Unspecified car occupant injured in nontraffic accident
    V48.4  Car occupant injured in noncollision transport accident: Person injured while boarding or alighting
    V48.5  Car occupant injured in noncollision transport accident: Driver injured in traffic accident
    V48.6  Car occupant injured in noncollision transport accident: Passenger injured in traffic accident
    V48.7  Car occupant injured in noncollision transport accident: Person on outside of vehicle injured in traffic accident
    V48.9  Car occupant injured in noncollision transport accident: Unspecified car occupant injured in traffic accident
  V49  Car occupant injured in other and unspecified transport accidents
    V49.0  Driver injured in collision with other and unspecified motor vehicles in nontraffic accident
    V49.1  Passenger injured in collision with other and unspecified motor vehicles in nontraffic accident
    V49.2  Unspecified car occupant injured in collision with other and unspecified motor vehicles in nontraffic accident
    V49.3  Car occupant [any] injured in unspecified nontraffic accident
    V49.4  Driver injured in collision with other and unspecified motor vehicles in traffic accident
    V49.5  Passenger injured in collision with other and unspecified motor vehicles in traffic accident
    V49.6  Unspecified car occupant injured in collision with other and unspecified motor vehicles in traffic accident
    V49.8  Car occupant [any] injured in other specified transport accidents
    V49.9  Car occupant [any] injured in unspecified traffic accident
V50-V59  Occupant of pick-up truck or van injured in transport accident
  V50  Occupant of pick-up truck or van injured in collision with pedestrian or animal
    V50.0  Occupant of pick-up truck or van injured in collision with pedestrian or animal: Driver injured in nontraffic accident
    V50.1  Occupant of pick-up truck or van injured in collision with pedestrian or animal: Passenger injured in nontraffic accident
    V50.2  Occupant of pick-up truck or van injured in collision with pedestrian or animal: Person on outside of vehicle injured in nontraffic accident
    V50.3  Occupant of pick-up truck or van injured in collision with pedestrian or animal: Unspecified occupant of pick-up truck or van injured in nontraffic accident
    V50.4  Occupant of pick-up truck or van injured in collision with pedestrian or animal: Person injured while boarding or alighting
    V50.5  Occupant of pick-up truck or van injured in collision with pedestrian or animal: Driver injured in traffic accident
    V50.6  Occupant of pick-up truck or van injured in collision with pedestrian or animal: Passenger injured in traffic accident
    V50.7  Occupant of pick-up truck or van injured in collision with pedestrian or animal: Person on outside of vehicle injured in traffic accident
    V50.9  Occupant of pick-up truck or van injured in collision with pedestrian or animal: Unspecified occupant of pick-up truck or van injured in traffic accident
  V51  Occupant of pick-up truck or van injured in collision with pedal cycle
    V51.0  Occupant of pick-up truck or van injured in collision with pedal cycle: Driver injured in nontraffic accident
    V51.1  Occupant of pick-up truck or van injured in collision with pedal cycle: Passenger injured in nontraffic accident
    V51.2  Occupant of pick-up truck or van injured in collision with pedal cycle: Person on outside of vehicle injured in nontraffic accident
    V51.3  Occupant of pick-up truck or van injured in collision with pedal cycle: Unspecified occupant of pick-up truck or van injured in nontraffic accident
    V51.4  Occupant of pick-up truck or van injured in collision with pedal cycle: Person injured while boarding or alighting
    V51.5  Occupant of pick-up truck or van injured in collision with pedal cycle: Driver injured in traffic accident
    V51.6  Occupant of pick-up truck or van injured in collision with pedal cycle: Passenger injured in traffic accident
    V51.7  Occupant of pick-up truck or van injured in collision with pedal cycle: Person on outside of vehicle injured in traffic accident
    V51.9  Occupant of pick-up truck or van injured in collision with pedal cycle: Unspecified occupant of pick-up truck or van injured in traffic accident
  V52  Occupant of pick-up truck or van injured in collision with two- or three-wheeled motor vehicle
    V52.0  Occupant of pick-up truck or van injured in collision with two- or three-wheeled motor vehicle: Driver injured in nontraffic accident
    V52.1  Occupant of pick-up truck or van injured in collision with two- or three-wheeled motor vehicle: Passenger injured in nontraffic accident
    V52.2  Occupant of pick-up truck or van injured in collision with two- or three-wheeled motor vehicle: Person on outside of vehicle injured in nontraffic accident
    V52.3  Occupant of pick-up truck or van injured in collision with two- or three-wheeled motor vehicle: Unspecified occupant of pick-up truck or van injured in nontraffic accident
    V52.4  Occupant of pick-up truck or van injured in collision with two- or three-wheeled motor vehicle: Person injured while boarding or alighting
    V52.5  Occupant of pick-up truck or van injured in collision with two- or three-wheeled motor vehicle: Driver injured in traffic accident
    V52.6  Occupant of pick-up truck or van injured in collision with two- or three-wheeled motor vehicle: Passenger injured in traffic accident
    V52.7  Occupant of pick-up truck or van injured in collision with two- or three-wheeled motor vehicle: Person on outside of vehicle injured in traffic accident
    V52.9  Occupant of pick-up truck or van injured in collision with two- or three-wheeled motor vehicle: Unspecified occupant of pick-up truck or van injured in traffic accident
  V53  Occupant of pick-up truck or van injured in collision with car, pick-up truck or van
    V53.0  Occupant of pick-up truck or van injured in collision with car, pick-up truck or van: Driver injured in nontraffic accident
    V53.1  Occupant of pick-up truck or van injured in collision with car, pick-up truck or van: Passenger injured in nontraffic accident
    V53.2  Occupant of pick-up truck or van injured in collision with car, pick-up truck or van: Person on outside of vehicle injured in nontraffic accident
    V53.3  Occupant of pick-up truck or van injured in collision with car, pick-up truck or van: Unspecified occupant of pick-up truck or van injured in nontraffic accident
    V53.4  Occupant of pick-up truck or van injured in collision with car, pick-up truck or van: Person injured while boarding or alighting
    V53.5  Occupant of pick-up truck or van injured in collision with car, pick-up truck or van: Driver injured in traffic accident
    V53.6  Occupant of pick-up truck or van injured in collision with car, pick-up truck or van: Passenger injured in traffic accident
    V53.7  Occupant of pick-up truck or van injured in collision with car, pick-up truck or van: Person on outside of vehicle injured in traffic accident
    V53.9  Occupant of pick-up truck or van injured in collision with car, pick-up truck or van: Unspecified occupant of pick-up truck or van injured in traffic accident
  V54  Occupant of pick-up truck or van injured in collision with heavy transport vehicle or bus
    V54.0  Occupant of pick-up truck or van injured in collision with heavy transport vehicle or bus: Driver injured in nontraffic accident
    V54.1  Occupant of pick-up truck or van injured in collision with heavy transport vehicle or bus: Passenger injured in nontraffic accident
    V54.2  Occupant of pick-up truck or van injured in collision with heavy transport vehicle or bus: Person on outside of vehicle injured in nontraffic accident
    V54.3  Occupant of pick-up truck or van injured in collision with heavy transport vehicle or bus: Unspecified occupant of pick-up truck or van injured in nontraffic accident
    V54.4  Occupant of pick-up truck or van injured in collision with heavy transport vehicle or bus: Person injured while boarding or alighting
    V54.5  Occupant of pick-up truck or van injured in collision with heavy transport vehicle or bus: Driver injured in traffic accident
    V54.6  Occupant of pick-up truck or van injured in collision with heavy transport vehicle or bus: Passenger injured in traffic accident
    V54.7  Occupant of pick-up truck or van injured in collision with heavy transport vehicle or bus: Person on outside of vehicle injured in traffic accident
    V54.9  Occupant of pick-up truck or van injured in collision with heavy transport vehicle or bus: Unspecified occupant of pick-up truck or van injured in traffic accident
  V55  Occupant of pick-up truck or van injured in collision with railway train or railway vehicle
    V55.0  Occupant of pick-up truck or van injured in collision with railway train or railway vehicle: Driver injured in nontraffic accident
    V55.1  Occupant of pick-up truck or van injured in collision with railway train or railway vehicle: Passenger injured in nontraffic accident
    V55.2  Occupant of pick-up truck or van injured in collision with railway train or railway vehicle: Person on outside of vehicle injured in nontraffic accident
    V55.3  Occupant of pick-up truck or van injured in collision with railway train or railway vehicle: Unspecified occupant of pick-up truck or van injured in nontraffic accident
    V55.4  Occupant of pick-up truck or van injured in collision with railway train or railway vehicle: Person injured while boarding or alighting
    V55.5  Occupant of pick-up truck or van injured in collision with railway train or railway vehicle: Driver injured in traffic accident
    V55.6  Occupant of pick-up truck or van injured in collision with railway train or railway vehicle: Passenger injured in traffic accident
    V55.7  Occupant of pick-up truck or van injured in collision with railway train or railway vehicle: Person on outside of vehicle injured in traffic accident
    V55.9  Occupant of pick-up truck or van injured in collision with railway train or railway vehicle: Unspecified occupant of pick-up truck or van injured in traffic accident
  V56  Occupant of pick-up truck or van injured in collision with other nonmotor vehicle
    V56.0  Occupant of pick-up truck or van injured in collision with other nonmotor vehicle: Driver injured in nontraffic accident
    V56.1  Occupant of pick-up truck or van injured in collision with other nonmotor vehicle: Passenger injured in nontraffic accident
    V56.2  Occupant of pick-up truck or van injured in collision with other nonmotor vehicle: Person on outside of vehicle injured in nontraffic accident
    V56.3  Occupant of pick-up truck or van injured in collision with other nonmotor vehicle: Unspecified occupant of pick-up truck or van injured in nontraffic accident
    V56.4  Occupant of pick-up truck or van injured in collision with other nonmotor vehicle: Person injured while boarding or alighting
    V56.5  Occupant of pick-up truck or van injured in collision with other nonmotor vehicle: Driver injured in traffic accident
    V56.6  Occupant of pick-up truck or van injured in collision with other nonmotor vehicle: Passenger injured in traffic accident
    V56.7  Occupant of pick-up truck or van injured in collision with other nonmotor vehicle: Person on outside of vehicle injured in traffic accident
    V56.9  Occupant of pick-up truck or van injured in collision with other nonmotor vehicle: Unspecified occupant of pick-up truck or van injured in traffic accident
  V57  Occupant of pick-up truck or van injured in collision with fixed or stationary object
    V57.0  Occupant of pick-up truck or van injured in collision with fixed or stationary object: Driver injured in nontraffic accident
    V57.1  Occupant of pick-up truck or van injured in collision with fixed or stationary object: Passenger injured in nontraffic accident
    V57.2  Occupant of pick-up truck or van injured in collision with fixed or stationary object: Person on outside of vehicle injured in nontraffic accident
    V57.3  Occupant of pick-up truck or van injured in collision with fixed or stationary object: Unspecified occupant of pick-up truck or van injured in nontraffic accident
    V57.4  Occupant of pick-up truck or van injured in collision with fixed or stationary object: Person injured while boarding or alighting
    V57.5  Occupant of pick-up truck or van injured in collision with fixed or stationary object: Driver injured in traffic accident
    V57.6  Occupant of pick-up truck or van injured in collision with fixed or stationary object: Passenger injured in traffic accident
    V57.7  Occupant of pick-up truck or van injured in collision with fixed or stationary object: Person on outside of vehicle injured in traffic accident
    V57.9  Occupant of pick-up truck or van injured in collision with fixed or stationary object: Unspecified occupant of pick-up truck or van injured in traffic accident
  V58  Occupant of pick-up truck or van injured in noncollision transport accident
    V58.0  Occupant of pick-up truck or van injured in noncollision transport accident: Driver injured in nontraffic accident
    V58.1  Occupant of pick-up truck or van injured in noncollision transport accident: Passenger injured in nontraffic accident
    V58.2  Occupant of pick-up truck or van injured in noncollision transport accident: Person on outside of vehicle injured in nontraffic accident
    V58.3  Occupant of pick-up truck or van injured in noncollision transport accident: Unspecified occupant of pick-up truck or van injured in nontraffic accident
    V58.4  Occupant of pick-up truck or van injured in noncollision transport accident: Person injured while boarding or alighting
    V58.5  Occupant of pick-up truck or van injured in noncollision transport accident: Driver injured in traffic accident
    V58.6  Occupant of pick-up truck or van injured in noncollision transport accident: Passenger injured in traffic accident
    V58.7  Occupant of pick-up truck or van injured in noncollision transport accident: Person on outside of vehicle injured in traffic accident
    V58.9  Occupant of pick-up truck or van injured in noncollision transport accident: Unspecified occupant of pick-up truck or van injured in traffic accident
  V59  Occupant of pick-up truck or van injured in other and unspecified transport accidents
    V59.0  Driver injured in collision with other and unspecified motor vehicles in nontraffic accident
    V59.1  Passenger injured in collision with other and unspecified motor vehicles in nontraffic accident
    V59.2  Unspecified occupant of pick-up truck or van injured in collision with other and unspecified motor vehicles in nontraffic accident
    V59.3  Occupant [any] of pick-up truck or van injured in unspecified nontraffic accident
    V59.4  Driver injured in collision with other and unspecified motor vehicles in traffic accident
    V59.5  Passenger injured in collision with other and unspecified motor vehicles in traffic accident
    V59.6  Unspecified occupant of pick-up truck or van injured in collision with other and unspecified motor vehicles in traffic accident
    V59.8  Occupant [any] of pick-up truck or van injured in other specified transport accidents
    V59.9  Occupant [any] of pick-up truck or van injured in unspecified traffic accident
V60-V69  Occupant of heavy transport vehicle injured in transport accident
  V60  Occupant of heavy transport vehicle injured in collision with pedestrian or animal
    V60.0  Occupant of heavy transport vehicle injured in collision with pedestrian or animal: Driver injured in nontraffic accident
    V60.1  Occupant of heavy transport vehicle injured in collision with pedestrian or animal: Passenger injured in nontraffic accident
    V60.2  Occupant of heavy transport vehicle injured in collision with pedestrian or animal: Person on outside of vehicle injured in nontraffic accident
    V60.3  Occupant of heavy transport vehicle injured in collision with pedestrian or animal: Unspecified occupant of heavy transport vehicle injured in nontraffic accident
    V60.4  Occupant of heavy transport vehicle injured in collision with pedestrian or animal: Person injured while boarding or alighting
    V60.5  Occupant of heavy transport vehicle injured in collision with pedestrian or animal: Driver injured in traffic accident
    V60.6  Occupant of heavy transport vehicle injured in collision with pedestrian or animal: Passenger injured in traffic accident
    V60.7  Occupant of heavy transport vehicle injured in collision with pedestrian or animal: Person on outside of vehicle injured in traffic accident
    V60.9  Occupant of heavy transport vehicle injured in collision with pedestrian or animal: Unspecified occupant of heavy transport vehicle injured in traffic accident
  V61  Occupant of heavy transport vehicle injured in collision with pedal cycle
    V61.0  Occupant of heavy transport vehicle injured in collision with pedal cycle: Driver injured in nontraffic accident
    V61.1  Occupant of heavy transport vehicle injured in collision with pedal cycle: Passenger injured in nontraffic accident
    V61.2  Occupant of heavy transport vehicle injured in collision with pedal cycle: Person on outside of vehicle injured in nontraffic accident
    V61.3  Occupant of heavy transport vehicle injured in collision with pedal cycle: Unspecified occupant of heavy transport vehicle injured in nontraffic accident
    V61.4  Occupant of heavy transport vehicle injured in collision with pedal cycle: Person injured while boarding or alighting
    V61.5  Occupant of heavy transport vehicle injured in collision with pedal cycle: Driver injured in traffic accident
    V61.6  Occupant of heavy transport vehicle injured in collision with pedal cycle: Passenger injured in traffic accident
    V61.7  Occupant of heavy transport vehicle injured in collision with pedal cycle: Person on outside of vehicle injured in traffic accident
    V61.9  Occupant of heavy transport vehicle injured in collision with pedal cycle: Unspecified occupant of heavy transport vehicle injured in traffic accident
  V62  Occupant of heavy transport vehicle injured in collision with two- or three-wheeled motor vehicle
    V62.0  Occupant of heavy transport vehicle injured in collision with two- or three-wheeled motor vehicle: Driver injured in nontraffic accident
    V62.1  Occupant of heavy transport vehicle injured in collision with two- or three-wheeled motor vehicle: Passenger injured in nontraffic accident
    V62.2  Occupant of heavy transport vehicle injured in collision with two- or three-wheeled motor vehicle: Person on outside of vehicle injured in nontraffic accident
    V62.3  Occupant of heavy transport vehicle injured in collision with two- or three-wheeled motor vehicle: Unspecified occupant of heavy transport vehicle injured in nontraffic accident
    V62.4  Occupant of heavy transport vehicle injured in collision with two- or three-wheeled motor vehicle: Person injured while boarding or alighting
    V62.5  Occupant of heavy transport vehicle injured in collision with two- or three-wheeled motor vehicle: Driver injured in traffic accident
    V62.6  Occupant of heavy transport vehicle injured in collision with two- or three-wheeled motor vehicle: Passenger injured in traffic accident
    V62.7  Occupant of heavy transport vehicle injured in collision with two- or three-wheeled motor vehicle: Person on outside of vehicle injured in traffic accident
    V62.9  Occupant of heavy transport vehicle injured in collision with two- or three-wheeled motor vehicle: Unspecified occupant of heavy transport vehicle injured in traffic accident
  V63  Occupant of heavy transport vehicle injured in collision with car, pick-up truck or van
    V63.0  Occupant of heavy transport vehicle injured in collision with car, pick-up truck or van: Driver injured in nontraffic accident
    V63.1  Occupant of heavy transport vehicle injured in collision with car, pick-up truck or van: Passenger injured in nontraffic accident
    V63.2  Occupant of heavy transport vehicle injured in collision with car, pick-up truck or van: Person on outside of vehicle injured in nontraffic accident
    V63.3  Occupant of heavy transport vehicle injured in collision with car, pick-up truck or van: Unspecified occupant of heavy transport vehicle injured in nontraffic accident
    V63.4  Occupant of heavy transport vehicle injured in collision with car, pick-up truck or van: Person injured while boarding or alighting
    V63.5  Occupant of heavy transport vehicle injured in collision with car, pick-up truck or van: Driver injured in traffic accident
    V63.6  Occupant of heavy transport vehicle injured in collision with car, pick-up truck or van: Passenger injured in traffic accident
    V63.7  Occupant of heavy transport vehicle injured in collision with car, pick-up truck or van: Person on outside of vehicle injured in traffic accident
    V63.9  Occupant of heavy transport vehicle injured in collision with car, pick-up truck or van: Unspecified occupant of heavy transport vehicle injured in traffic accident
  V64  Occupant of heavy transport vehicle injured in collision with heavy transport vehicle or bus
    V64.0  Occupant of heavy transport vehicle injured in collision with heavy transport vehicle or bus: Driver injured in nontraffic accident
    V64.1  Occupant of heavy transport vehicle injured in collision with heavy transport vehicle or bus: Passenger injured in nontraffic accident
    V64.2  Occupant of heavy transport vehicle injured in collision with heavy transport vehicle or bus: Person on outside of vehicle injured in nontraffic accident
    V64.3  Occupant of heavy transport vehicle injured in collision with heavy transport vehicle or bus: Unspecified occupant of heavy transport vehicle injured in nontraffic accident
    V64.4  Occupant of heavy transport vehicle injured in collision with heavy transport vehicle or bus: Person injured while boarding or alighting
    V64.5  Occupant of heavy transport vehicle injured in collision with heavy transport vehicle or bus: Driver injured in traffic accident
    V64.6  Occupant of heavy transport vehicle injured in collision with heavy transport vehicle or bus: Passenger injured in traffic accident
    V64.7  Occupant of heavy transport vehicle injured in collision with heavy transport vehicle or bus: Person on outside of vehicle injured in traffic accident
    V64.9  Occupant of heavy transport vehicle injured in collision with heavy transport vehicle or bus: Unspecified occupant of heavy transport vehicle injured in traffic accident
  V65  Occupant of heavy transport vehicle injured in collision with railway train or railway vehicle
    V65.0  Occupant of heavy transport vehicle injured in collision with railway train or railway vehicle: Driver injured in nontraffic accident
    V65.1  Occupant of heavy transport vehicle injured in collision with railway train or railway vehicle: Passenger injured in nontraffic accident
    V65.2  Occupant of heavy transport vehicle injured in collision with railway train or railway vehicle: Person on outside of vehicle injured in nontraffic accident
    V65.3  Occupant of heavy transport vehicle injured in collision with railway train or railway vehicle: Unspecified occupant of heavy transport vehicle injured in nontraffic accident
    V65.4  Occupant of heavy transport vehicle injured in collision with railway train or railway vehicle: Person injured while boarding or alighting
    V65.5  Occupant of heavy transport vehicle injured in collision with railway train or railway vehicle: Driver injured in traffic accident
    V65.6  Occupant of heavy transport vehicle injured in collision with railway train or railway vehicle: Passenger injured in traffic accident
    V65.7  Occupant of heavy transport vehicle injured in collision with railway train or railway vehicle: Person on outside of vehicle injured in traffic accident
    V65.9  Occupant of heavy transport vehicle injured in collision with railway train or railway vehicle: Unspecified occupant of heavy transport vehicle injured in traffic accident
  V66  Occupant of heavy transport vehicle injured in collision with other nonmotor vehicle
    V66.0  Occupant of heavy transport vehicle injured in collision with other nonmotor vehicle: Driver injured in nontraffic accident
    V66.1  Occupant of heavy transport vehicle injured in collision with other nonmotor vehicle: Passenger injured in nontraffic accident
    V66.2  Occupant of heavy transport vehicle injured in collision with other nonmotor vehicle: Person on outside of vehicle injured in nontraffic accident
    V66.3  Occupant of heavy transport vehicle injured in collision with other nonmotor vehicle: Unspecified occupant of heavy transport vehicle injured in nontraffic accident
    V66.4  Occupant of heavy transport vehicle injured in collision with other nonmotor vehicle: Person injured while boarding or alighting
    V66.5  Occupant of heavy transport vehicle injured in collision with other nonmotor vehicle: Driver injured in traffic accident
    V66.6  Occupant of heavy transport vehicle injured in collision with other nonmotor vehicle: Passenger injured in traffic accident
    V66.7  Occupant of heavy transport vehicle injured in collision with other nonmotor vehicle: Person on outside of vehicle injured in traffic accident
    V66.9  Occupant of heavy transport vehicle injured in collision with other nonmotor vehicle: Unspecified occupant of heavy transport vehicle injured in traffic accident
  V67  Occupant of heavy transport vehicle injured in collision with fixed or stationary object
    V67.0  Occupant of heavy transport vehicle injured in collision with fixed or stationary object: Driver injured in nontraffic accident
    V67.1  Occupant of heavy transport vehicle injured in collision with fixed or stationary object: Passenger injured in nontraffic accident
    V67.2  Occupant of heavy transport vehicle injured in collision with fixed or stationary object: Person on outside of vehicle injured in nontraffic accident
    V67.3  Occupant of heavy transport vehicle injured in collision with fixed or stationary object: Unspecified occupant of heavy transport vehicle injured in nontraffic accident
    V67.4  Occupant of heavy transport vehicle injured in collision with fixed or stationary object: Person injured while boarding or alighting
    V67.5  Occupant of heavy transport vehicle injured in collision with fixed or stationary object: Driver injured in traffic accident
    V67.6  Occupant of heavy transport vehicle injured in collision with fixed or stationary object: Passenger injured in traffic accident
    V67.7  Occupant of heavy transport vehicle injured in collision with fixed or stationary object: Person on outside of vehicle injured in traffic accident
    V67.9  Occupant of heavy transport vehicle injured in collision with fixed or stationary object: Unspecified occupant of heavy transport vehicle injured in traffic accident
  V68  Occupant of heavy transport vehicle injured in noncollision transport accident
    V68.0  Occupant of heavy transport vehicle injured in noncollision transport accident: Driver injured in nontraffic accident
    V68.1  Occupant of heavy transport vehicle injured in noncollision transport accident: Passenger injured in nontraffic accident
    V68.2  Occupant of heavy transport vehicle injured in noncollision transport accident: Person on outside of vehicle injured in nontraffic accident
    V68.3  Occupant of heavy transport vehicle injured in noncollision transport accident: Unspecified occupant of heavy transport vehicle injured in nontraffic accident
    V68.4  Occupant of heavy transport vehicle injured in noncollision transport accident: Person injured while boarding or alighting
    V68.5  Occupant of heavy transport vehicle injured in noncollision transport accident: Driver injured in traffic accident
    V68.6  Occupant of heavy transport vehicle injured in noncollision transport accident: Passenger injured in traffic accident
    V68.7  Occupant of heavy transport vehicle injured in noncollision transport accident: Person on outside of vehicle injured in traffic accident
    V68.9  Occupant of heavy transport vehicle injured in noncollision transport accident: Unspecified occupant of heavy transport vehicle injured in traffic accident
  V69  Occupant of heavy transport vehicle injured in other and unspecified transport accidents
    V69.0  Driver injured in collision with other and unspecified motor vehicles in nontraffic accident
    V69.1  Passenger injured in collision with other and unspecified motor vehicles in nontraffic accident
    V69.2  Unspecified occupant of heavy transport vehicle injured in collision with other and unspecified motor vehicles in nontraffic accident
    V69.3  Occupant [any] of heavy transport vehicle injured in unspecified nontraffic accident
    V69.4  Driver injured in collision with other and unspecified motor vehicles in traffic accident
    V69.5  Passenger injured in collision with other and unspecified motor vehicles in traffic accident
    V69.6  Unspecified occupant of heavy transport vehicle injured in collision with other and unspecified motor vehicles in traffic accident
    V69.8  Occupant [any] of heavy transport vehicle injured in other specified transport accidents
    V69.9  Occupant [any] of heavy transport vehicle injured in unspecified traffic accident
V70-V79  Bus occupant injured in transport accident
  V70  Bus occupant injured in collision with pedestrian or animal
    V70.0  Bus occupant injured in collision with pedestrian or animal: Driver injured in nontraffic accident
    V70.1  Bus occupant injured in collision with pedestrian or animal: Passenger injured in nontraffic accident
    V70.2  Bus occupant injured in collision with pedestrian or animal: Person on outside of vehicle injured in nontraffic accident
    V70.3  Bus occupant injured in collision with pedestrian or animal: Unspecified bus occupant injured in nontraffic accident
    V70.4  Bus occupant injured in collision with pedestrian or animal: Person injured while boarding or alighting
    V70.5  Bus occupant injured in collision with pedestrian or animal: Driver injured in traffic accident
    V70.6  Bus occupant injured in collision with pedestrian or animal: Passenger injured in traffic accident
    V70.7  Bus occupant injured in collision with pedestrian or animal: Person on outside of vehicle injured in traffic accident
    V70.9  Bus occupant injured in collision with pedestrian or animal: Unspecified bus occupant injured in traffic accident
  V71  Bus occupant injured in collision with pedal cycle
    V71.0  Bus occupant injured in collision with pedal cycle: Driver injured in nontraffic accident
    V71.1  Bus occupant injured in collision with pedal cycle: Passenger injured in nontraffic accident
    V71.2  Bus occupant injured in collision with pedal cycle: Person on outside of vehicle injured in nontraffic accident
    V71.3  Bus occupant injured in collision with pedal cycle: Unspecified bus occupant injured in nontraffic accident
    V71.4  Bus occupant injured in collision with pedal cycle: Person injured while boarding or alighting
    V71.5  Bus occupant injured in collision with pedal cycle: Driver injured in traffic accident
    V71.6  Bus occupant injured in collision with pedal cycle: Passenger injured in traffic accident
    V71.7  Bus occupant injured in collision with pedal cycle: Person on outside of vehicle injured in traffic accident
    V71.9  Bus occupant injured in collision with pedal cycle: Unspecified bus occupant injured in traffic accident
  V72  Bus occupant injured in collision with two- or three-wheeled motor vehicle
    V72.0  Bus occupant injured in collision with two- or three-wheeled motor vehicle: Driver injured in nontraffic accident
    V72.1  Bus occupant injured in collision with two- or three-wheeled motor vehicle: Passenger injured in nontraffic accident
    V72.2  Bus occupant injured in collision with two- or three-wheeled motor vehicle: Person on outside of vehicle injured in nontraffic accident
    V72.3  Bus occupant injured in collision with two- or three-wheeled motor vehicle: Unspecified bus occupant injured in nontraffic accident
    V72.4  Bus occupant injured in collision with two- or three-wheeled motor vehicle: Person injured while boarding or alighting
    V72.5  Bus occupant injured in collision with two- or three-wheeled motor vehicle: Driver injured in traffic accident
    V72.6  Bus occupant injured in collision with two- or three-wheeled motor vehicle: Passenger injured in traffic accident
    V72.7  Bus occupant injured in collision with two- or three-wheeled motor vehicle: Person on outside of vehicle injured in traffic accident
    V72.9  Bus occupant injured in collision with two- or three-wheeled motor vehicle: Unspecified bus occupant injured in traffic accident
  V73  Bus occupant injured in collision with car, pick-up truck or van
    V73.0  Bus occupant injured in collision with car, pick-up truck or van: Driver injured in nontraffic accident
    V73.1  Bus occupant injured in collision with car, pick-up truck or van: Passenger injured in nontraffic accident
    V73.2  Bus occupant injured in collision with car, pick-up truck or van: Person on outside of vehicle injured in nontraffic accident
    V73.3  Bus occupant injured in collision with car, pick-up truck or van: Unspecified bus occupant injured in nontraffic accident
    V73.4  Bus occupant injured in collision with car, pick-up truck or van: Person injured while boarding or alighting
    V73.5  Bus occupant injured in collision with car, pick-up truck or van: Driver injured in traffic accident
    V73.6  Bus occupant injured in collision with car, pick-up truck or van: Passenger injured in traffic accident
    V73.7  Bus occupant injured in collision with car, pick-up truck or van: Person on outside of vehicle injured in traffic accident
    V73.9  Bus occupant injured in collision with car, pick-up truck or van: Unspecified bus occupant injured in traffic accident
  V74  Bus occupant injured in collision with heavy transport vehicle or bus
    V74.0  Bus occupant injured in collision with heavy transport vehicle or bus: Driver injured in nontraffic accident
    V74.1  Bus occupant injured in collision with heavy transport vehicle or bus: Passenger injured in nontraffic accident
    V74.2  Bus occupant injured in collision with heavy transport vehicle or bus: Person on outside of vehicle injured in nontraffic accident
    V74.3  Bus occupant injured in collision with heavy transport vehicle or bus: Unspecified bus occupant injured in nontraffic accident
    V74.4  Bus occupant injured in collision with heavy transport vehicle or bus: Person injured while boarding or alighting
    V74.5  Bus occupant injured in collision with heavy transport vehicle or bus: Driver injured in traffic accident
    V74.6  Bus occupant injured in collision with heavy transport vehicle or bus: Passenger injured in traffic accident
    V74.7  Bus occupant injured in collision with heavy transport vehicle or bus: Person on outside of vehicle injured in traffic accident
    V74.9  Bus occupant injured in collision with heavy transport vehicle or bus: Unspecified bus occupant injured in traffic accident
  V75  Bus occupant injured in collision with railway train or railway vehicle
    V75.0  Bus occupant injured in collision with railway train or railway vehicle: Driver injured in nontraffic accident
    V75.1  Bus occupant injured in collision with railway train or railway vehicle: Passenger injured in nontraffic accident
    V75.2  Bus occupant injured in collision with railway train or railway vehicle: Person on outside of vehicle injured in nontraffic accident
    V75.3  Bus occupant injured in collision with railway train or railway vehicle: Unspecified bus occupant injured in nontraffic accident
    V75.4  Bus occupant injured in collision with railway train or railway vehicle: Person injured while boarding or alighting
    V75.5  Bus occupant injured in collision with railway train or railway vehicle: Driver injured in traffic accident
    V75.6  Bus occupant injured in collision with railway train or railway vehicle: Passenger injured in traffic accident
    V75.7  Bus occupant injured in collision with railway train or railway vehicle: Person on outside of vehicle injured in traffic accident
    V75.9  Bus occupant injured in collision with railway train or railway vehicle: Unspecified bus occupant injured in traffic accident
  V76  Bus occupant injured in collision with other nonmotor vehicle
    V76.0  Bus occupant injured in collision with other nonmotor vehicle: Driver injured in nontraffic accident
    V76.1  Bus occupant injured in collision with other nonmotor vehicle: Passenger injured in nontraffic accident
    V76.2  Bus occupant injured in collision with other nonmotor vehicle: Person on outside of vehicle injured in nontraffic accident
    V76.3  Bus occupant injured in collision with other nonmotor vehicle: Unspecified bus occupant injured in nontraffic accident
    V76.4  Bus occupant injured in collision with other nonmotor vehicle: Person injured while boarding or alighting
    V76.5  Bus occupant injured in collision with other nonmotor vehicle: Driver injured in traffic accident
    V76.6  Bus occupant injured in collision with other nonmotor vehicle: Passenger injured in traffic accident
    V76.7  Bus occupant injured in collision with other nonmotor vehicle: Person on outside of vehicle injured in traffic accident
    V76.9  Bus occupant injured in collision with other nonmotor vehicle: Unspecified bus occupant injured in traffic accident
  V77  Bus occupant injured in collision with fixed or stationary object
    V77.0  Bus occupant injured in collision with fixed or stationary object: Driver injured in nontraffic accident
    V77.1  Bus occupant injured in collision with fixed or stationary object: Passenger injured in nontraffic accident
    V77.2  Bus occupant injured in collision with fixed or stationary object: Person on outside of vehicle injured in nontraffic accident
    V77.3  Bus occupant injured in collision with fixed or stationary object: Unspecified bus occupant injured in nontraffic accident
    V77.4  Bus occupant injured in collision with fixed or stationary object: Person injured while boarding or alighting
    V77.5  Bus occupant injured in collision with fixed or stationary object: Driver injured in traffic accident
    V77.6  Bus occupant injured in collision with fixed or stationary object: Passenger injured in traffic accident
    V77.7  Bus occupant injured in collision with fixed or stationary object: Person on outside of vehicle injured in traffic accident
    V77.9  Bus occupant injured in collision with fixed or stationary object: Unspecified bus occupant injured in traffic accident
  V78  Bus occupant injured in noncollision transport accident
    V78.0  Bus occupant injured in noncollision transport accident: Driver injured in nontraffic accident
    V78.1  Bus occupant injured in noncollision transport accident: Passenger injured in nontraffic accident
    V78.2  Bus occupant injured in noncollision transport accident: Person on outside of vehicle injured in nontraffic accident
    V78.3  Bus occupant injured in noncollision transport accident: Unspecified bus occupant injured in nontraffic accident
    V78.4  Bus occupant injured in noncollision transport accident: Person injured while boarding or alighting
    V78.5  Bus occupant injured in noncollision transport accident: Driver injured in traffic accident
    V78.6  Bus occupant injured in noncollision transport accident: Passenger injured in traffic accident
    V78.7  Bus occupant injured in noncollision transport accident: Person on outside of vehicle injured in traffic accident
    V78.9  Bus occupant injured in noncollision transport accident: Unspecified bus occupant injured in traffic accident
  V79  Bus occupant injured in other and unspecified transport accidents
    V79.0  Driver injured in collision with other and unspecified motor vehicles in nontraffic accident
    V79.1  Passenger injured in collision with other and unspecified motor vehicles in nontraffic accident
    V79.2  Unspecified bus occupant injured in collision with other and unspecified motor vehicles in nontraffic accident
    V79.3  Bus occupant [any] injured in unspecified nontraffic accident
    V79.4  Driver injured in collision with other and unspecified motor vehicles in traffic accident
    V79.5  Passenger injured in collision with other and unspecified motor vehicles in traffic accident
    V79.6  Unspecified bus occupant injured in collision with other and unspecified motor vehicles in traffic accident
    V79.8  Bus occupant [any] injured in other specified transport accidents
    V79.9  Bus occupant [any] injured in unspecified traffic accident
V80-V89  Other land transport accidents
  V80  Animal-rider or occupant of animal-drawn vehicle injured in transport accident
    V80.0  Rider or occupant injured by fall from or being thrown from animal or animal-drawn vehicle in noncollision accident
    V80.1  Rider or occupant injured in collision with pedestrian or animal
    V80.2  Rider or occupant injured in collision with pedal cycle
    V80.3  Rider or occupant injured in collision with two- or three-wheeled motor vehicle
    V80.4  Rider or occupant injured in collision with car, pick-up truck, van, heavy transport vehicle or bus
    V80.5  Rider or occupant injured in collision with other specified motor vehicle
    V80.6  Rider or occupant injured in collision with railway train or railway vehicle
    V80.7  Rider or occupant injured in collision with other nonmotor vehicle
    V80.8  Rider or occupant injured in collision with fixed or stationary object
    V80.9  Rider or occupant injured in other and unspecified transport accidents
  V81  Occupant of railway train or railway vehicle injured in transport accident
    V81.0  Occupant of railway train or railway vehicle injured in collision with motor vehicle in nontraffic accident
    V81.1  Occupant of railway train or railway vehicle injured in collision with motor vehicle in traffic accident
    V81.2  Occupant of railway train or railway vehicle injured in collision with or hit by rolling stock
    V81.3  Occupant of railway train or railway vehicle injured in collision with other object
    V81.4  Person injured while boarding or alighting from railway train or railway vehicle
    V81.5  Occupant of railway train or railway vehicle injured by fall in railway train or railway vehicle
    V81.6  Occupant of railway train or railway vehicle injured by fall from railway train or railway vehicle
    V81.7  Occupant of railway train or railway vehicle injured in derailment without antecedent collision
    V81.8  Occupant of railway train or railway vehicle injured in other specified railway accidents
    V81.9  Occupant of railway train or railway vehicle injured in unspecified railway accident
  V82  Occupant of streetcar injured in transport accident
    V82.0  Occupant of streetcar injured in collision with motor vehicle in nontraffic accident
    V82.1  Occupant of streetcar injured in collision with motor vehicle in traffic accident
    V82.2  Occupant of streetcar injured in collision with or hit by rolling stock
    V82.3  Occupant of streetcar injured in collision with other object
    V82.4  Person injured while boarding or alighting from streetcar
    V82.5  Occupant of streetcar injured by fall in streetcar
    V82.6  Occupant of streetcar injured by fall from streetcar
    V82.7  Occupant of streetcar injured in derailment without antecedent collision
    V82.8  Occupant of streetcar injured in other specified transport accidents
    V82.9  Occupant of streetcar injured in unspecified traffic accident
  V83  Occupant of special vehicle mainly used on industrial premises injured in transport accident
    V83.0  Driver of special industrial vehicle injured in traffic accident
    V83.1  Passenger of special industrial vehicle injured in traffic accident
    V83.2  Person on outside of special industrial vehicle injured in traffic accident
    V83.3  Unspecified occupant of special industrial vehicle injured in traffic accident
    V83.4  Person injured while boarding or alighting from special industrial vehicle
    V83.5  Driver of special industrial vehicle injured in nontraffic accident
    V83.6  Passenger of special industrial vehicle injured in nontraffic accident
    V83.7  Person on outside of special industrial vehicle injured in nontraffic accident
    V83.9  Unspecified occupant of special industrial vehicle injured in nontraffic accident
  V84  Occupant of special vehicle mainly used in agriculture injured in transport accident
    V84.0  Driver of special agricultural vehicle injured in traffic accident
    V84.1  Passenger of special agricultural vehicle injured in traffic accident
    V84.2  Person on outside of special agricultural vehicle injured in traffic accident
    V84.3  Unspecified occupant of special agricultural vehicle injured in traffic accident
    V84.4  Person injured while boarding or alighting from special agricultural vehicle
    V84.5  Driver of special agricultural vehicle injured in nontraffic accident
    V84.6  Passenger of special agricultural vehicle injured in nontraffic accident
    V84.7  Person on outside of special agricultural vehicle injured in nontraffic accident
    V84.9  Unspecified occupant of special agricultural vehicle injured in nontraffic accident
  V85  Occupant of special construction vehicle injured in transport accident
    V85.0  Driver of special construction vehicle injured in traffic accident
    V85.1  Passenger of special construction vehicle injured in traffic accident
    V85.2  Person on outside of special construction vehicle injured in traffic accident
    V85.3  Unspecified occupant of special construction vehicle injured in traffic accident
    V85.4  Person injured while boarding or alighting from special construction vehicle
    V85.5  Driver of special construction vehicle injured in nontraffic accident
    V85.6  Passenger of special construction vehicle injured in nontraffic accident
    V85.7  Person on outside of special construction vehicle injured in nontraffic accident
    V85.9  Unspecified occupant of special construction vehicle injured in nontraffic accident
  V86  Occupant of special all-terrain or other motor vehicle designed primarily for off-road use, injured in transport accident
    V86.0  Driver of all-terrain or other off-road motor vehicle injured in traffic accident
    V86.1  Passenger of all-terrain or other off-road motor vehicle injured in traffic accident
    V86.2  Person on outside of all-terrain or other off-road motor vehicle injured in traffic accident
    V86.3  Unspecified occupant of all-terrain or other off-road motor vehicle injured in traffic accident
